Repressed expression of steroidogenic enzymes leads to Decrease, circulating testosterone levels
Key event relationship 3615, AOP-Wiki
Upstream event: Repressed expression of steroidogenic enzymes
Downstream event: Decrease, circulating testosterone levels

Part of:
- Emerging OPFRS reproductive outcome pathway (AOP 595)